ARC40 (SGD:S000000438)
GO-CAM causal activity model. Organism: Saccharomyces cerevisiae S288C.

Annotated activities:
- ARC40 acts in actin cortical patch organization [mutant phenotype: PMID 15485833]
- ARC40 acts in positive regulation of Arp2/3 complex-mediated actin nucleation [mutant phenotype: PMID 15485833]
- ARC40 has ubiquitin binding [direct assay: PMID 21070969]
Other statements:
- ARC40 (part of Arp2/3 protein complex) [direct assay: PMID 10377407]